Organism: Pseudomonas aeruginosa PAO1
Location: Cytoplasmic
General function: peptide antibiotic biosynthetic process

## Gene Ontology
Process: peptide antibiotic biosynthetic process

Protein: PmbA protein TldE protein (pmbA, PA4472); also called tldE